Pathway figure: Direct Electron Transfer Governed by Redox‐Active Conductive Carrier with Superior Wettability in Anaerobic Biofilms
Paper: Mechanisms of Direct Electron Transfer Governed by Redox‐Active Conductive Carrier with Superior Wettability in Anaerobic Biofilms. Junli Tian, et al. Adv Sci (Weinh). 2026 Feb;13(8). PMC12884730, F7

Caption: Schematic of redox‐active conductive TA‐FeBC biofilm driving dual‐pathway DET mechanism
